Organism: Homo sapiens
Source: PhosphoSitePlus regulatory sites

Modified sites with a known effect (1):
- S4492 phosphorylation: RPQVMTTsF______ | function: intracellular localization | PMID 31387973

Protein: MUC17 (mucin 17, cell surface associated)
Protein type: Cell adhesion; Membrane protein, integral; Motility/polarity/chemotaxis
UniProt: Q685J3
